Organism: Homo sapiens
Source: DIANA-TarBase

Experimentally supported targets (34):
- RAB5B (RAB5B, member RAS oncogene family)
- TSEN34 (tRNA splicing endonuclease subunit 34)
- DDX20 (DEAD-box helicase 20)
- FOXJ3 (forkhead box J3)
- ZNF12 (zinc finger protein 12)
- PLEKHA2 (pleckstrin homology domain containing A2)
- USP14 (ubiquitin specific peptidase 14)
- NUP58 (nucleoporin 58)
- RBM33 (RNA binding motif protein 33)
- BPNT1 (3'(2'), 5'-bisphosphate nucleotidase 1)
- BTG2 (BTG anti-proliferation factor 2)
- TFRC (transferrin receptor)
- PGM3 (phosphoglucomutase 3)
- PBX2P1 (PBX homeobox 2 pseudogene 1)
- BZW1 (basic leucine zipper and W2 domains 1)
- SAP18 (Sin3A associated protein 18)
- H2AX (H2A.X variant histone)
- NDUFA7 (NADH:ubiquinone oxidoreductase subunit A7)
- CDK17 (cyclin dependent kinase 17)
- NUFIP2 (nuclear FMR1 interacting protein 2)
- NIN (ninein)
- SFT2D2 (SFT2 domain containing 2)
- RC3H2 (ring finger and CCCH-type domains 2)
- ATP8A2 (ATPase phospholipid transporting 8A2)
- PEX13 (peroxisomal biogenesis factor 13)
- SLC9A9 (solute carrier family 9 member A9)
- B3GNT7 (UDP-GlcNAc:betaGal beta-1,3-N-acetylglucosaminyltransferase 7)
- BMPR2 (bone morphogenetic protein receptor type 2)
- SKAP2 (src kinase associated phosphoprotein 2)
- DDX3Y (DEAD-box helicase 3 Y-linked)
- RTL8A (retrotransposon Gag like 8A)
- KIF3A (kinesin family member 3A)
- TSC22D3 (TSC22 domain family member 3)
- SECISBP2L (SECIS binding protein 2 like)

microRNA: hsa-miR-548f-3p
